Glucose-1-phosphate thymidylyltransferase 2 (rmlA2, b3789, UniProt P61887); also called G1P-TT 2, dTDP-glucose pyrophosphorylase 2, dTDP-glucose synthase 2

Organism: Escherichia coli K-12 MG1655
EC: 2.7.7.24
General function: Involved in glucose-1-phosphate thymidylyltransferase activity
Specific function: Catalyzes the formation of dTDP-glucose, from dTTP and glucose 1-phosphate, as well as its pyrophosphorolysis

Reactions
Alpha-D-glucose 1-phosphate + Thymidine 5'-triphosphate + Hydrogen ion => Pyrophosphate + dTDP-D-Glucose

Pathways
Secondary Metabolites: enterobacterial common antigen biosynthesis (PW000959); Secondary Metabolites: enterobacterial common antigen biosynthesis 3 (PW002046); Starch and sucrose metabolism (PW000941)

Metabolites
dTDP-D-Glucose; Glucose 1-phosphate; Hydrogen ion; Pyrophosphate; TDP-Glucose; Thymidine 5'-triphosphate

Gene Ontology
Function: catalytic activity; glucose-1-phosphate thymidylyltransferase activity; nucleotidyltransferase activity; transferase activity; transferase activity, transferring phosphorus-containing groups
Process: biosynthetic process; carbohydrate metabolic process; cellular polysaccharide biosynthetic process; extracellular polysaccharide biosynthetic process; metabolic process; polysaccharide biosynthetic process; polysaccharide metabolic process; primary metabolic process

References
PMID 9278503, PMID 1379743, PMID 16738553, PMID 7559340, PMID 12171937